EC 3.4.24.86: ADAM 17 endopeptidase (BRENDA) (part 9 of 14)
Reaction: Narrow endopeptidase specificity. Cleaves Pro-Leu-Ala-Gln-Ala-/-Val-Arg-Ser-Ser-Ser in the membrane-bound, 26-kDa form of tumor necrosis factor alpha (TNFalpha). Similarly cleaves other membrane-anchored, cell-surface proteins to 'shed' the extracellular domains
Application in Homo sapiens: medicine (during acute H pylori infection, CagL dissociates ADAM17 from the integrin alpha(5)beta1 and activates ADAM17-dependent, nuclear factor-kappaB-mediated repression of HKalpha, i.e. gastric H, K-adenosine triphosphatase alpha-subunit. This might contribute to transient hypochlorhydria in patients with H pylori infection) [Saha 2010]; medicine (anti-Ro/SSA autoantibodies determine TACE pro-domain shedding suggesting that TACE activity is necessary for the release of TNF-alpha observed in anti-Ro/SSA autoantibody-stimulated cells. Adalimumab appears to be significantly more efficacious than Etanercept in preventing TACE activation caused by anti-Ro/SSA autoantibodies. Regulation of TACE may participate in the pathogenic role of autoantibodies and the modulation of TACE expression by TNF-alpha antagonists might contribute to the beneficial effect of these drugs in inflammatory and autoimmune diseases) [Sisto 2009a]; medicine (increased TACE activity is necessary for the release of TNF-alpha observed in anti-Ro/SSA antibodies-stimulated salivary gland epithelial cells) [Sisto 2009b]; medicine (transcription factor Sp1 binds to the ADAM17 promoter, and Sp1 regulates ADAM17 expression under hypoxia. Suppression of Sp1 decreases invasiveness and migration in U87 tumor cells) [Szalad 2009]; medicine (increased expression and shedding of fractalkine by endothelial cells under pro-inflammatory conditions is not regulated by an increased activity of ADAM-17) [Hurst 2009]; medicine (inhibition of ADAM17 increases the cytotoxicity of bortezomib and MDX-060 against L-540 cells) [Vahdat 2010]; medicine (expression of ADAM-17 is significantly increased in gallbladder carcinoma with high histological grade and pT stage compared with low histological grade and pT stage tumors and is not associated with patients gender, age, histological type, and resection margin involvement. Patients with high expression of ADAM-17 have a significantly shorter overall survival compared with those with low expression. The prognostic impact of ADAM-17 is independent of conventional prognostic factors for gallbladder carcinoma) [Wu 2011]; medicine (study on the association of ADAM-17 single nucleotide polymorphisms with insulin-resistance phenotypes and obesity risk. G allele carriers at the ADAM17_m1254A > G polymorphism exhibit significantly higher risk of obesity, are shorter, have higher insulin, and lower HDL-C concentrations than AA subjects. For the ADAM17_i33708A > G single nucleotide polymorphism, homozygotes for the A allele display higher risk of obesity, are heavier, have higher body-mass-index and higher waist measurements than GG subjects. There is a significant gene-diet interaction, in which the deleterious association of the i33708A allele with obesity is observed in subjects with low intakes from n-6 polyunsaturated fatty acids, whereas no differences in obesity risk are seen among subjects with high n-6 polyunsaturated fatty acid intake) [Junyent 2009]
Application in Homo sapiens: medicine (the enzyme serves as a potential biomarker of periodontitis) [Lee 2011]; medicine (human IgG Fc receptor CD16, i.e. FcgammaRIII plasma levels are significantly decreased in patients administered a selective inhibitor targeting the metalloproteases ADAM10 and ADAM17. Inhibition of ADAM17 significantly blocks the cleavage of CD16b following neutrophil activation and apoptosis) [Wang 2013]; medicine (ADAM17 expression levels are correlated with the invasive ability of androgen-independent prostate cancer cell lines. ADAM17 is overexpressed in cells showing high invasion characteristics, activation of the EGFR-MEK-ERK pathway, up-regulation of MMP-2, MMP-9, and an increased TGF-alpha release into the supernatant. AG1478, PD98059 and antibody against TGF-alpha deactivating the EGFR-MEK-ERK signaling pathway, abolish up-regulation of MMP-2, MMP-9 and prevent cell invasion. Cells with knock-down of ADAM17 by siRNA exhibit low invasive ability, deactivated EGFR-MEK-ERK signaling pathway, reduced TGF-alpha release and down-regulation of MMP-2, MMP-9) [Xiao 2012]; medicine (ectopic over-expression of ADAM17 results in increased cell proliferation. ADAM17 promotes G1 to S phase transition concomitantly with upregulation of cyclin E, CDK2 and downregulation of p21 and p27 proteins. ADAM17 over-expression cells show more TGF-alpha released to the supernatant and activate the EGFR/PI3K/AKT pathway. Silencing ADAM17 leads to the opposite effect. Both siRNAs knockdown of ADAM17 and blocking the EGFR/PI3K/AKT pathway cause downregulation of cyclin E,CDK2,and upregulation of p21 and p27 in prostate cancer cells) [Lin 2012]; medicine (the enzyme activity plays a positive role to predict cardiovascular events) [Rizza 2015]; medicine (the enzyme is upregulated in gastric cancer cells with high metastatic potential) [Li 2019]
Names used in Homo sapiens: H-TACE [Moss 1999]; metalloprotease-disintegrin tumour necrosis factor alpha convertase [Nelson 1999]; sheddase [Doedens 2000]; human TACE B [Reddy 2000]; (TACE:ADAM17) [Garton 2001]; (TACE/ADAM17/CD156q) [Black 2002]; TACE/ADAM17 [Canault 2006a, Zatovicova 2005]; ADAM17/tumor necrosis factor-alpha (TNF-A)converting enzyme [Ringel 2006]; ADAM17 [Bergmeier 2004, Allinson 2004, Huang 2007, Walcheck 2006, Schaff 2008, Qu 2007, Solomon 2007, Ingram 2006, Morange 2008, Willems 2010, Ratchford 2010, Lee 2011, Baumgart 2010, Malapeira 2011, Rizza 2015, Duesterhoeft 2015, Groth 2016, Qian 2016, Shen 2018, Arai 2018, Li 2019, Pavlenko 2019, Yoneyama 2017, Knapinska 2015, Udechukwu 2017]; ADAM17 [Lorenzen 2016, Folkesson 2015]; TACE [Allinson 2004, Hinkle 2004, Wang 2006, Canault 2007, Huang 2007, Chun 2008, Condon 2007, Walcheck 2006, Qu 2007, Obeid 2007, Solomon 2007, Ingram 2006, Kirkegaard 2008, Mazzola 2008, Murumkar 2009, Bostanci 2008, Serwin 2008, Zhu 2008, Morange 2008, Hung 2008, Yu 2010, Lee 2011, Zhao 2011, Malapeira 2011, Vahidi 2014]; TACE [Patel 2014, Qian 2016, Udechukwu 2017]; ADAM-17 [Lukacova 2005, Canault 2007, Obeid 2007, Zhao 2011, Kuruppu 2014, Vahidi 2014, Minond 2012]; TNF-alpha converting enzyme [Canault 2007, Chun 2008, Walcheck 2006, Solomon 2007, Ingram 2006, Yu 2010, Lee 2011, Zhao 2011, Udechukwu 2017]; tumor necrosis factor-alpha converting enzyme [Canault 2007, Qu 2007, Ingram 2006, Lee 2011]; tumor necrosis factor alpha-converting enzyme [Huang 2007, Condon 2007, Walcheck 2006, Solomon 2007]; a disintegrin and metalloprotease 17 [Schaff 2008, Kuruppu 2014, Minond 2012, Qian 2016, Knapinska 2015]; CD156 [Obeid 2007]; tumor necrosis factor-alpha-converting enzyme [Obeid 2007]; ADAMTS-2 [Willems 2010]; tumor necrosis factor alpha converting enzyme [Yu 2010]; tumour necrosis factor alpha-converting enzyme [Zhao 2011]; a disintegrin and metallo protease domain 17 [Rizza 2015]; a disintegrin and metalloprotease-17 [Duesterhoeft 2015, Folkesson 2015]; TNFalpha converting enzyme [Qian 2016]; a disintegrin and metalloproteinase-17 [Shen 2018]; a disintegrin and metalloproteinase 17 [Udechukwu 2017, Lorenzen 2016]; tumour necrosis factor-alpha converting enzyme [Udechukwu 2017]

Protein in Sus scrofa: pig [Becherer 2000, Xue 2001]; ADAM17 (O77636) [Flannery C.R.; Little C.B.; Caterson B.; Hughes C.E. 1999]; studied in [Duan 2005, Duan 2006, Sheppeck 2007, Chen 2007, Ott 2008, Duan 2008, Bandarage 2008, Lu 2008, Cherney 2003]
Substrates and products in Sus scrofa: transforming growth factor alpha + H2O -> ? [Becherer 2000, Xue 2001]; 75kDaTNFR2 + H2O -> ? [Xue 2001]; p55 TNFR1 + H2O -> ? [Xue 2001]; p75 tumour necrosis factor receptor + H2O -> ? [Xue 2001]; TNF-alpha + H2O -> ? [Lu 2008]; compounds are assessed in two cellular assays, the human peripheral blood mononuclear cell assay (PBMC) and the human whole blood assay (WBA), for their ability to suppress the formation of TNF-alpha brought about by lipopolysaccharide (LPS) stimulation. Success in the PBMC assay relies on the ability of the inhibitor to penetrate into the cells, thus enabling it to inhibit TACE and thereby to suppress the release of intracellular, soluble TNF-alpha. In the WBA, compounds must also have the ability to penetrate cells [Cherney 2003]
Inhibitors (-) in Sus scrofa: macrocyclic hydroxamic acid [Xue 2001]; 1-[4-[(2-methylquinolin-4-yl)methoxy]benzyl]-1,3,5-triazinane-2,4,6-trione (IC50: 0.0073 mM) [Duan 2005]; 5-(4-acetylpiperazin-1-yl)-5-[4-[(2-methylquinolin-4-yl)methoxy]phenyl]pyrimidine-2,4,6(1H,3H,5H)-trione (IC50: 0.00062 mM) [Duan 2005]; 5-(4-benzylpiperazin-1-yl)-5-[4-[(2-methylquinolin-4-yl)methoxy]phenyl]pyrimidine-2,4,6(1H,3H,5H)-trione (IC50: 0.000195 mM) [Duan 2005]; 5-(4-hexylpiperazin-1-yl)-5-[4-[(2-methylquinolin-4-yl)methoxy]phenyl]pyrimidine-2,4,6(1H,3H,5H)-trione (IC50: 0.000081 mM) [Duan 2005]; 5-(4-methylpiperazin-1-yl)-5-[4-[(2-methylquinolin-4-yl)methoxy]phenyl]pyrimidine-2,4,6(1H,3H,5H)-trione (IC50: 0.000091 mM) [Duan 2005]; 5-methyl-5-[4-[(2-methylquinolin-4-yl)methoxy]phenyl]dihydropyrimidine-2,4(1H,3H)-dione (IC50: 0.0037 mM) [Duan 2005]; 5-methyl-5-[4-[(2-methylquinolin-4-yl)methoxy]phenyl]pyrimidine-2,4,6(1H,3H,5H)-trione (IC50: 0.00103 mM) [Duan 2005, Duan 2006]; 5-[4-(1-methylethyl)piperazin-1-yl]-5-[4-[(2-methylquinolin-4-yl)methoxy]phenyl]pyrimidine-2,4,6(1H,3H,5H)-trione (IC50: 0.000096 mM) [Duan 2005]; 5-[4-(2,2-dimethylpropanoyl)piperazin-1-yl]-5-[4-[(2-methylquinolin-4-yl)methoxy]phenyl]pyrimidine-2,4,6(1H,3H,5H)-trione (IC50: 0.00054 mM) [Duan 2005]; 5-[4-(2,2-dimethylpropyl)piperazin-1-yl]-5-[4-[(2-methylquinolin-4-yl)methoxy]phenyl]pyrimidine-2,4,6(1H,3H,5H)-trione (IC50: 0.00016 mM) [Duan 2005]; 5-[4-[(2-methylquinolin-4-yl)methoxy]phenyl]-5-(pyridin-3-ylcarbonyl)pyrimidine-2,4,6(1H,3H,5H)-trione (IC50: 0.000535 mM) [Duan 2005]; 5-[4-[(2-methylquinolin-4-yl)methoxy]phenyl]-5-piperazin-1-ylpyrimidine-2,4,6(1H,3H,5H)-trione (IC50: 0.0011 mM) [Duan 2005]; 5-[4-[(2-methylquinolin-4-yl)methoxy]phenyl]-5-piperidin-1-ylpyrimidine-2,4,6(1H,3H,5H)-trione (IC50: 0.000855 mM) [Duan 2005]; 5-[4-[(2-methylquinolin-4-yl)methoxy]phenyl]-5-[4-(2-phenylethyl)piperazin-1-yl]pyrimidine-2,4,6(1H,3H,5H)-trione (IC50: 0.000084 mM) [Duan 2005]; 5-[4-[(2-methylquinolin-4-yl)methoxy]phenyl]-5-[4-(3-phenylpropyl)piperazin-1-yl]pyrimidine-2,4,6(1H,3H,5H)-trione (IC50: 0.00011 mM) [Duan 2005]; 5-[4-[(2-methylquinolin-4-yl)methoxy]phenyl]-5-[4-(4-nitrophenyl)piperazin-1-yl]pyrimidine-2,4,6(1H,3H,5H)-trione (IC50: 0.0028 mM) [Duan 2005]; 5-[4-[(2-methylquinolin-4-yl)methoxy]phenyl]-5-[4-(methylsulfonyl)piperazin-1-yl]pyrimidine-2,4,6(1H,3H,5H)-trione (IC50: 0.000275 mM) [Duan 2005]; methyl 4-[4-[(2-methylquinolin-4-yl)methoxy]phenyl]-2,5-dioxoimidazolidine-4-carboxylate (IC50: 0.0047 mM) [Duan 2005]
Inhibitors (-) in Sus scrofa: tert-butyl 4-(5-[4-[(2-methylquinolin-4-yl)methoxy]phenyl]-2,4,6-trioxohexahydropyrimidin-5-yl)piperazine-1-carboxylate (IC50: 0.00016 mM) [Duan 2005]; 2-[4-[(2-methylquinolin-4-yl)methoxy]phenyl]-N-[(5-methyl-2,4,6-trioxohexahydropyrimidin-5-yl)methyl]acetamide (IC50: above 0.1 mM) [Duan 2006]; 4-[(2-methylquinolin-4-yl)methoxy]-N-(1,3,5-trioxo-2,4-diazaspiro[5.5]undec-7-yl)benzamide (IC50: 0.000138 mM) [Duan 2006]; 4-[(2-methylquinolin-4-yl)methoxy]-N-(5-methyl-2,4,6-trioxohexahydropyrimidin-5-yl)benzamide (IC50: above 0.1 mM) [Duan 2006]; 4-[(2-methylquinolin-4-yl)methoxy]-N-(6,8,10-trioxo-2-oxa-7,9-diazaspiro[4.5]dec-4-yl)benzamide (IC50: 0.000044 mM) [Duan 2006]; 4-[(2-methylquinolin-4-yl)methoxy]-N-(6,8,10-trioxo-7,9-diazaspiro[4.5]dec-1-yl)benzamide (IC50: 0.000024 mM) [Duan 2006]; 4-[(2-methylquinolin-4-yl)methoxy]-N-([2,4,6-trioxo-5-[1-(tetrahydro-2H-pyran-2-yl)piperidin-4-yl]hexahydropyrimidin-5-yl]methyl)benzamide [Duan 2006]; 4-[(2-methylquinolin-4-yl)methoxy]-N-([2,4,6-trioxo-5-[1-(tetrahydro-2H-pyran-4-yl)piperidin-4-yl]hexahydropyrimidin-5-yl]methyl)benzamide (IC50: 0.000031 mM) [Duan 2006]; 4-[(2-methylquinolin-4-yl)methoxy]-N-([2,4,6-trioxo-5-[4-(pyridin-3-ylcarbonyl)piperazin-1-yl]hexahydropyrimidin-5-yl]methyl)benzamide (IC50: 0.00001 mM) [Duan 2006]; 4-[(2-methylquinolin-4-yl)methoxy]-N-([5-[1-(methylsulfonyl)piperidin-4-yl]-2,4,6-trioxohexahydropyrimidin-5-yl]methyl)benzamide (IC50: 0.000029 mM) [Duan 2006]; 4-[(2-methylquinolin-4-yl)methoxy]-N-([5-[4-(methylsulfonyl)piperazin-1-yl]-2,4,6-trioxohexahydropyrimidin-5-yl]methyl)benzamide (IC50: 0.000002 mM) [Duan 2006]; 4-[(2-methylquinolin-4-yl)methoxy]-N-[(2,4,6-trioxo-5-phenylhexahydropyrimidin-5-yl)methyl]benzamide [Duan 2006]; 4-[(2-methylquinolin-4-yl)methoxy]-N-[(2,4,6-trioxo-5-piperidin-4-ylhexahydropyrimidin-5-yl)methyl]benzamide (IC50: 0.000055 mM) [Duan 2006]; 4-[(2-methylquinolin-4-yl)methoxy]-N-[(5-methyl-2,4,6-trioxohexahydropyrimidin-5-yl)(pyridin-4-yl)methyl]benzamide (IC50: 0.00236 mM) [Duan 2006]; 4-[(2-methylquinolin-4-yl)methoxy]-N-[(5-methyl-2,4,6-trioxohexahydropyrimidin-5-yl)methyl]benzamide (IC50: 0.000026 mM) [Duan 2006]; 4-[(2-methylquinolin-4-yl)methoxy]-N-[2-(methylsulfonyl)-6,8,10-trioxo-2,7,9-triazaspiro[4.5]dec-4-yl]benzamide (IC50: 0.000036 mM) [Duan 2006]; 4-[(2-methylquinolin-4-yl)methoxy]-N-[6,8,10-trioxo-2-(pyridin-3-ylcarbonyl)-2,7,9-triazaspiro[4.5]dec-4-yl]benzamide (IC50: 0.000029 mM) [Duan 2006]; 4-[(2-methylquinolin-4-yl)methoxy]-N-[[2,4,6-trioxo-5-(4-phenylpiperazin-1-yl)hexahydropyrimidin-5-yl]methyl]benzamide [Duan 2006]

References:
[Moss 1999] Moss, M.; Becherer, J.D.; Milla, M.; Pahel, G.; Lambert, M.; Andrews, R.; Frye, S.; Haffner, C.; Cowan, D.; Maloney, P.; Dixon, E.P.; Jansen, M.; Vitek, M.P.; Mitchell, J.; Leesnitzer, T.; Warner, J.; Conway, J.; Bickett, D.M.; Bird, M.; Priest, R.; Reinhard, J.; Lin, P. TNF.alpha. converting enzyme (1999), Metalloproteinases as targets for anti-inflammatory drugs, (Bottomley, K. M. K; Bradshaw, D. ; Nixon, J. S. eds. ), , 187-203.
[Nelson 1999] Nelson, K.K.; Schlondorff, J.; Blobel, C.P. Evidence for an interaction of the metalloprotease-disintegrin tumor necrosis factor alpha convertase (TACE) with mitotic arrest deficient 2 (MAD2), and of the metalloprotease-disintegrin MDC9 with a novel MAD2-related protein, MAD2.beta (1999), Biochem. J., 343, 673-680.
[Becherer 2000] Becherer, J.D.; Lambert, M.H.; Andrews, R.C. The tumor necrosis factor-alpha converting enzyme (2000), Handbook of Experimental Pharmacology, (von der Helm, K. ; Korant, B. C. ; Cheronis, J. C. eds. ), 140, 235-258.
[Doedens 2000] Doedens, J.R.; Black, R.A. Stimulation-induced down-regulation of tumor necrosis factor-alpha converting enzyme (2000), J. Biol. Chem., 275, 14598-14607.
[Reddy 2000] Reddy, P.; Slack, J.L.; Davis, R.; Cerretti, D.P.; Kozlosky, C.J.; Blanton, R.A.; Shows, D.; Peschon, J.J.; Black, R.A. Functional analysis of the domain structure of tumor necrosis factor-alpha converting enzyme (2000), J. Biol. Chem., 275, 14608-14614.
[Garton 2001] Garton, K.J.; Gough, P.J.; Blobel, C.P.; Murphy, G.; Greaves, D.R.; Dempsey, P.J.; Raines, E.W. Tumor necrosis factor-alpha-converting enzyme (ADAM17) mediates the cleavage and shedding of fractalkine (CX3CL1) (2001), J. Biol. Chem., 276, 37993-38001.
[Xue 2001] Xue, C.B.; He, X.; Corbett, R.L.; Roderick, J.; Wasserman, Z.R.; Liu, R.Q.; Jaffee, B.D.; Covington, M.B.; Qian, M.; Trzaskos, J.M.; Newton, R.C.; Magolda, R.L.; Wexler, R.R.; Decicco, C.P. Discovery of macrocyclic hydroxamic acids containing biphenylmethyl derivatives at P1', a series of selective TNF-alpha converting enzyme inhibitors with potent cellular activity in the inhibition of TNF-alpha release (2001), J. Med. Chem., 44, 3351-3354.
[Black 2002] Black, R.A. Tumor necrosis factor-alpha converting enzyme (2002), Int. J. Biochem. Cell Biol., 34, 1-5.
[Flannery C.R.; Little C.B.; Caterson B.; Hughes C.E. 1999] Flannery C.R.; Little C.B.; Caterson B.; Hughes C.E. Effects of culture conditions and exposure to catabolic stimulators (IL-1 and retinoic acid) on the expression of matrix metalloproteinases (MMPs) and disintegrin metalloproteinases (ADAMs) by articular cartilage chondrocytes (1999), Matrix Biol., 18, 225-237.
[Canault 2006a] Canault, M.; Peiretti, F.; Kopp, F.; Bonardo, B.; Bonzi, M.; Coudeyre, J.; Alessi, M.; Juhan-Vague, I.; Nalbone, G. The TNF alpha converting enzyme (TACE/ADAM17) is expressed in the atherosclerotic lesions of apolipoprotein E-deficient mice: Possible contribution to elevated plasma levels of soluble TNF alpha receptors (2006), Atherosclerosis, 187, 82-91.
[Duan 2005] Duan, J.J.; Lu, Z.; Wasserman, Z.R.; Liu, R.; Covington, M.B.; Decicco, C.P. Non-hydroxamate 5-phenylpyrimidine-2,4,6-trione derivatives as selective inhibitors of tumor necrosis factor-alpha converting enzyme (2005), Bioorg. Med. Chem. Lett., 15, 2970-2973.
[Duan 2006] Duan, J.J.; Chen, L.; Lu, Z.; Jiang, B.; Asakawa, N.; Sheppeck, J.E.; Liu, R.Q.; Covington, M.B.; Pitts, W.; Kim, S.H.; Decicco, C.P. Discovery of low nanomolar non-hydroxamate inhibitors of tumor necrosis factor-alpha converting enzyme (TACE) (2006), Bioorg. Med. Chem. Lett., 17, 266-271.
[Zatovicova 2005] Zatovicova, M.; Sedlakova, O.; Svastova, E.; Ohradanova, A.; Ciampor, F.; Arribas, J.; Pastorek, J.; Pastorekova, S. Ectodomain shedding of the hypoxia-induced carbonic anhydrase IX is a metalloprotease-dependent process regulated by TACE/ADAM17 (2005), Br. J. Cancer, 93, 1267-1276.
[Ringel 2006] Ringel, J.; Jesnowski, R.; Moniaux, N.; Luettges, J.; Ringel, J.; Choudhury, A.; Batra, S.K.; Kloeppel, G.; Loehr, M. Aberrant expression of a disintegrin and metalloproteinase 17/tumor necrosis factor-alpha converting enzyme increases the malignant potential in human pancreatic ductal adenocarcinoma (2006), Cancer Res., 66, 9045-9053.
[Bergmeier 2004] Bergmeier, W.; Piffath, C.L.; Cheng, G.; Dole, V.S.; Zhang, Y.; von Andrian, U.H.; Wagner, D.D. Tumor necrosis factor-alpha-converting enzyme (ADAM17) mediates GPIba shedding from platelets in vitro and in vivo (2004), Circ. Res., 95, 677-683.
[Allinson 2004] Allinson, T.M.; Parkin, E.T.; Condon, T.P.; Schwager, S.L.; Sturrock, E.D.; Turner, A.J.; Hooper, N.M. The role of ADAM10 and ADAM17 in the ectodomain shedding of angiotensin converting enzyme and the amyloid precursor protein (2004), Eur. J. Biochem., 271, 2539-2547.
[Hinkle 2004] Hinkle, C.L.; Sunnarborg, S.W.; Loiselle, D.; Parker, C.E.; Stevenson, M.; Russell, W.E.; Lee, D.C. Selective roles for tumor necrosis factor alpha-converting enzyme/ADAM17 in the shedding of the epidermal growth factor receptor ligand family: The juxtamembrane stalk determines cleavage efficiency (2004), J. Biol. Chem., 279, 24179-24188.
[Lukacova 2005] Lukacova, V.; Zhang, Y.; Kroll, D.M.; Raha, S.; Comez, D.; Balaz, S. A comparison of the binding sites of matrix metalloproteinases and tumor necrosis factor-alpha converting enzyme: implications for selectivity (2005), J. Med. Chem., 48, 2361-2370.
[Wang 2006] Wang, Y.; Sul, H.S. Ectodomain shedding of preadipocyte factor 1 (Pref-1) by tumor necrosis factor alpha converting enzyme (TACE) and inhibition of adipocyte differentiation (2006), Mol. Cell. Biol., 26, 5421-5435.
[Canault 2007] Canault, M.; Leroyer, A.S.; Peiretti, F.; Leseche, G.; Tedgui, A.; Bonardo, B.; Alessi, M.; Boulanger, C.M.; Nalbone, G. Microparticles of human atherosclerotic plaques enhance the shedding of the tumor necrosis factor-alpha converting enzyme/ADAM17 substrates, tumor necrosis factor and tumor necrosis factor receptor-1 (2007), Am. J. Pathol., 171, 1713-1723.
[Huang 2007] Huang, A.; Joseph-McCarthy, D.; Lovering, F.; Sun, L.; Wang, W.; Xu, W.; Zhu, Y.; Cui, J.; Zhang, Y.; Levin, J.I. Structure-based design of TACE selective inhibitors: Manipulations in the S1-S3 pocket (2007), Bioorg. Med. Chem., 15, 6170-6181.
[Chun 2008] Chun, K.; Park, S.; Kim, H.M.; Choi, Y.; Kim, M.; Park, C.; Joe, B.; Chun, T.G.; Choi, H.; Lee, H.; Hong, S.H.; Kim, M.S.; Nam, K.; Han, G. Chromen-based TNF-alpha converting enzyme (TACE) inhibitors: Design, synthesis, and biological evaluation (2008), Bioorg. Med. Chem., 16, 530-535.
[Sheppeck 2007] Sheppeck, J.E.; Gilmore, J.L.; Yang, A.; Chen, X.; Xue, C.; Roderick, J.; Liu, R.; Covington, M.B.; Decicco, C.P.; Duan, J.J. Discovery of novel hydantoins as selective non-hydroxamate inhibitors of tumor necrosis factor-alpha converting enzyme (TACE) (2007), Bioorg. Med. Chem. Lett., 17, 1413-1417.
[Chen 2007] Chen, X.; Ghavimi, B.; Corbett, R.L.; Xue, C.; Liu, R.; Covington, M.B.; Qian, M.; Vaddi, K.G.; Christ, D.D.; Hartman, K.D.; Ribadeneira, M.D.; Trzaskos, J.M.; Newton, R.C.; Decicco, C.P.; Duan, J.J. A new 4-(2-methylquinolin-4-ylmethyl)phenyl P1 group for the beta-amino hydroxamic acid derived TACE inhibitors (2007), Bioorg. Med. Chem. Lett., 17, 1865-1870.
[Condon 2007] Condon, J.S.; Joseph-McCarthy, D.; Levin, J.I.; Lombart, H.; Lovering, F.E.; Sun, L.; Wang, W.; Xu, W.; Zhang, Y. Identification of potent and selective TACE inhibitors via the S1 pocket (2007), Bioorg. Med. Chem. Lett., 17, 34-39.
[Ott 2008] Ott, G.R.; Asakawa, N.; Liu, R.; Covington, M.B.; Qian, M.; Vaddi, K.; Newton, R.C.; Trzaskos, J.M.; Christ, D.D.; Galya, L.; Scholz, T.; Marshall, W.; Duan, J.J. alpha,beta-cyclic-beta-Benzamido hydroxamic acids: Novel oxaspiro[4.4]nonane templates for the discovery of potent, selective, orally bioavailable inhibitors of tumor necrosis factor-alpha converting enzyme (TACE) (2008), Bioorg. Med. Chem. Lett., 18, 1288-1292.
[Duan 2008] Duan, J.J.; Chen, L.; Lu, Z.; Xue, C.; Liu, R.; Covington, M.B.; Qian, M.; Wasserman, Z.R.; Vaddi, K.; Christ, D.D.; Trzaskos, J.M.; Newton, R.C.; Decicco, C.P. Discovery of beta-benzamido hydroxamic acids as potent, selective, and orally bioavailable TACE inhibitors (2008), Bioorg. Med. Chem. Lett., 18, 241-246.
[Bandarage 2008] Bandarage, U.K.; Wang, T.; Come, J.H.; Perola, E.; Wei, Y.; Rao, B.G. Novel thiol-based TACE inhibitors. Part 2: Rational design, synthesis, and SAR of thiol-containing aryl sulfones (2008), Bioorg. Med. Chem. Lett., 18, 44-48.
[Walcheck 2006] Walcheck, B.; Herrera, A.H.; St.Hill, C.; Mattila, P.E.; Whitney, A.R.; De Leo, F.R. ADAM17 activity during human neutrophil activation and apoptosis (2006), Eur. J. Immunol., 36, 968-976.
[Schaff 2008] Schaff, U.; Mattila, P.E.; Simon, S.I.; Walcheck, B. Neutrophil adhesion to E-selectin under shear promotes the redistribution and co-clustering of ADAM17 and its proteolytic substrate L-selectin (2008), J. Leukocyte Biol., 83, 99-105.
[Qu 2007] Qu, D.; Wang, Y.; Esmon, N.L.; Esmon, C.T. Regulated endothelial protein C receptor shedding is mediated by tumor necrosis factor-alpha converting enzyme/ADAM17 (2007), J. Thromb. Haemost., 5, 395-402.
[Obeid 2007] Obeid, D.; Nguyen, J.; Lesavre, P.; Bauvois, B. Differential regulation of tumor necrosis factor-alpha-converting enzyme and angiotensin-converting enzyme by type I and II interferons in human normal and leukemic myeloid cells (2007), Oncogene, 26, 102-110.
[Solomon 2007] Solomon, A.; Akabayov, B.; Frenkel, A.; Milla, M.E.; Sagi, I. Key feature of the catalytic cycle of TNF-alpha converting enzyme involves communication between distal protein sites and the enzyme catalytic core (2007), Proc. Natl. Acad. Sci. USA, 104, 4931-4936.
[Ingram 2006] Ingram, R.N.; Orth, P.; Strickland, C.L.; Le, H.V.; Madison, V.; Beyer, B.M. Stabilization of the autoproteolysis of TNF-alpha converting enzyme (TACE) results in a novel crystal form suitable for structure-based drug design studies (2006), Protein Eng., 19, 155-161.
[Kirkegaard 2008] Kirkegaard, T.; Naresh, A.; Sabine, V.S.; Tovey, S.M.; Edwards, J.; Dunne, B.; Cooke, T.G.; Jones, F.E.; Bartlett, J.M. Expression of tumor necrosis factor alpha converting enzyme in endocrine cancers (2008), Am. J. Clin. Pathol., 129, 735-743.
[Lu 2008] Lu, Z.; Ott, G.R.; Anand, R.; Liu, R.Q.; Covington, M.B.; Vaddi, K.; Qian, M.; Newton, R.C.; Christ, D.D.; Trzaskos, J.; Duan, J.J. Potent, selective, orally bioavailable inhibitors of tumor necrosis factor-alpha converting enzyme (TACE): discovery of indole, benzofuran, imidazopyridine and pyrazolopyridine P1 substituents (2008), Bioorg. Med. Chem. Lett., 18, 1958-1962.
[Mazzola 2008] Mazzola, R.D.; Zhu, Z.; Sinning, L.; McKittrick, B.; Lavey, B.; Spitler, J.; Kozlowski, J.; Neng-Yang, S.; Zhou, G.; Guo, Z.; Orth, P.; Madison, V.; Sun, J.; Lundell, D.; Niu, X. Discovery of novel hydroxamates as highly potent tumor necrosis factor-alpha converting enzyme inhibitors, Part II Optimization of the S3 pocket (2008), Bioorg. Med. Chem. Lett., 18, 5809-5814.
[Murumkar 2009] Murumkar, P.R.; Gupta, S.D.; Zambre, V.P.; Giridhar, R.; Yadav, M.R. Development of predictive 3D-QSAR CoMFA and CoMSIA models for beta-aminohydroxamic acid-derived tumor necrosis factor-alpha converting enzyme inhibitors (2009), Chem. Biol. Drug Des., 73, 97-107.
[Bostanci 2008] Bostanci, N.; Emingil, G.; Afacan, B.; Han, B.; Ilgenli, T.; Atilla, G.; Hughes, F.J.; Belibasakis, G.N. Tumor necrosis factor-alpha-converting enzyme (TACE) levels in periodontal diseases (2008), J. Dent. Res., 87, 273-277.
[Serwin 2008] Serwin, A.B.; Sokolowska, M.; Dylejko, E.; Chodynicka, B. Tumour necrosis factor (TNF-alpha) alpha converting enzyme and soluble TNF-alpha receptor type 1 in psoriasis patients in relation to the chronic alcohol consumption (2008), J. Eur. Acad. Dermatol. Venereol., 22, 712-717.
[Cherney 2003] Cherney, R.J.; Duan, J.J.; Voss, M.E.; Chen, L.; Wang, L.; Meyer,D.T.; Wasserman, Z.R.; Hardman, K.D.; Liu, R.Q.; Covington, M.B.; Qian, M.; Mandlekar, S.; Christ, D.; Trzaskos, J.M.; Newton, R.C.; Magolda, R.L.; Wexler, R.R.; Decicco, C.P. Design, synthesis, and evaluation of benzothiadiazepine hydroxamates as selective tumor necrosis factor-alpha converting enzyme inhibitors (2003), J. Med. Chem., 46, 1811-1823.
[Zhu 2008] Zhu, Z.; Mazzola, R.; Sinning, L.; McKittrick, B.; Niu, X.; Lundell, D.; Sun, J.; Orth, P.; Guo, Z.; Madison, V.; Ingram, R.; Beyer, B.M. Discovery of novel hydroxamates as highly potent tumor necrosis factor-alpha converting enzyme inhibitors: Part I--discovery of two binding modes (2008), J. Med. Chem., 51, 725-736.
[Morange 2008] Morange, P.E.; Tregouet, D.A.; Godefroy, T.; Saut, N.; Bickel, C.; Rupprecht, H.J.; Lackner, K.; Barbaux, S.; Poirier, O.; Peiretti, F.; Nalbone, G.; Juhan-Vague, I.; Blankenberg, S.; Tiret, L. Polymorphisms of the tumor necrosis factor-alpha (TNF) and the TNF-alpha converting enzyme (TACE/ADAM17) genes in relation to cardiovascular mortality: the AtheroGene study (2008), J. Mol. Med., 86, 1153-1161.
[Hung 2008] Hung, T.H.; Chen, S.F.; Hsieh, C.C.; Hsu, J.J.; Li, M.J.; Yeh, Y.L.; Hsieh, T.T. Tumor necrosis factor-alpha converting enzyme in the human placenta throughout gestation (2008), Reprod. Sci., 15, 195-209.
[Willems 2010] Willems, S.H.; Tape, C.J.; Stanley, P.L.; Taylor, N.A.; Mills, I.G.; Neal, D.E.; McCafferty, J.; Murphy, G. Thiol isomerases negatively regulate the cellular shedding activity of ADAM17 (2010), Biochem. J., 428, 439-450.
[Ratchford 2010] Ratchford, A.M.; Baker, O.J.; Camden, J.M.; Rikka, S.; Petris, M.J.; Seye, C.I.; Erb, L.; Weisman, G.A. P2Y2 nucleotide receptors mediate metalloprotease-dependent phosphorylation of epidermal growth factor receptor and ErbB3 in human salivary gland cells (2010), J. Biol. Chem., 285, 7545-7555.
[Saha 2010] Saha, A.; Backert, S.; Hammond, C.E.; Gooz, M.; Smolka, A.J. Helicobacter pylori CagL activates ADAM17 to induce repression of the gastric H, K-ATPase alpha subunit (2010), Gastroenterology, 139, 239-248.
[Sisto 2009a] Sisto, M.; Lisi, S.; Lofrumento, D.D.; Caprio, S.; Mitolo, V.; DAmore, M. TNF blocker drugs modulate human TNF-alpha-converting enzyme pro-domain shedding induced by autoantibodies (2009), Immunobiology, 215, 874-883.
[Sisto 2009b] Sisto, M.; Lisi, S.; Lofrumento, D.D.; Frassanito, M.A.; Cucci, L.; DAmore, S.; Mitolo, V.; DAmore, M. Induction of TNF-alpha-converting enzyme-ectodomain shedding by pathogenic autoantibodies (2009), Int. Immunol., 21, 1341-1349.
[Szalad 2009] Szalad, A.; Katakowski, M.; Zheng, X.; Jiang, F.; Chopp, M. Transcription factor Sp1 induces ADAM17 and contributes to tumor cell invasiveness under hypoxia (2009), J. Exp. Clin. Cancer Res., 28, 129.
[Hurst 2009] Hurst, L.A.; Bunning, R.A.; Couraud, P.O.; Romero, I.A.; Weksler, B.B.; Sharrack, B.; Woodroofe, M.N. Expression of ADAM-17, TIMP-3 and fractalkine in the human adult brain endothelial cell line, hCMEC/D3, following pro-inflammatory cytokine treatment (2009), J. Neuroimmunol., 210, 108-112.
[Vahdat 2010] Vahdat, A.M.; Reiners, K.S.; Simhadri, V.L.; Eichenauer, D.A.; Boell, B.; Chalaris, A.; Simhadri, V.R.; Wiegmann, K.; Krell, H.W.; Rose-John, S.; Engert, A.; von Strandmann, E.P.; Hansen, H.P. TNF-alpha-converting enzyme (TACE/ADAM17)-dependent loss of CD30 induced by proteasome inhibition through reactive oxygen species (2010), Leukemia, 24, 51-57.
[Wu 2011] Wu, K.; Liao, M.; Liu, B.; Deng, Z. ADAM-17 over-expression in gallbladder carcinoma correlates with poor prognosis of patients (2011), Med. Oncol., 28, 475-480.
[Junyent 2009] Junyent, M.; Parnell, L.D.; Lai, C.Q.; Arnett, D.K.; Tsai, M.Y.; Kabagambe, E.K.; Straka, R.J.; Province, M.; An, P.; Smith, C.E.; Lee, Y.C.; Borecki, I.; Ordovas, J.M. ADAM17_i33708A>G polymorphism interacts with dietary n-6 polyunsaturated fatty acids to modulate obesity risk in the Genetics of Lipid Lowering Drugs and Diet Network study (2009), Nutr. Metab. Cardiovasc. Dis., 20, 698-705.
[Yu 2010] Yu, W.; Tong, L.; Kim, S.; Wong, M.; Chen, L.; Yang, D.; Shankar, B.; Lavey, B.; Zhou, G.; Kosinski, A.; Rizvi, R.; Li, D.; Feltz, R.; Piwinski, J.; Rosner, K.; Shih, N.; Siddiqui, M.; Guo, Z.; Orth, P.; Shah, H.; Sun, J.; Umland, S.; Lundell, D.; Niu, X. Biaryl substituted hydantoin compounds as TACE inhibitors (2010), Bioorg. Med. Chem. Lett., 20, 5286-5289.
[Lee 2011] Lee, J.H.; Choi, Y.J.; Heo, S.H.; Lee, J.M.; Cho, J.Y. Tumor necrosis factor-alpha converting enzyme (TACE) increases RANKL expression in osteoblasts and serves as a potential biomarker of periodontitis (2011), BMB Rep., 44, 473-477.
[Baumgart 2010] Baumgart, A.; Seidl, S.; Vlachou, P.; Michel, L.; Mitova, N.; Schatz, N.; Specht, K.; Koch, I.; Schuster, T.; Grundler, R.; Kremer, M.; Fend, F.; Siveke, J.; Peschel, C.; Duyster, J.; Dechow, T. ADAM17 regulates epidermal growth factor receptor expression through the activation of Notch1 in non-small cell lung cancer (2010), Cancer Res., 70, 5368-5378.
[Zhao 2011] Zhao, Y.; Yu, J.; Gu, J.; Huang, W. The evaluation of inhibitive effectiveness of the tumour necrosis factor-alpha converting enzyme selective inhibitors by HPLC (2011), J. Enzyme Inhib. Med. Chem., 26, 181-187.
[Malapeira 2011] Malapeira, J.; Esselens, C.; Bech-Serra, J.; Canals, F.; Arribas, J. ADAM17 (TACE) regulates TGFbeta signaling through the cleavage of vasorin (2011), Oncogene, 30, 1912-1922.
[Kuruppu 2014] Kuruppu, S.; Rajapakse, N.W.; Minond, D.; Smith, A.I. Production of soluble neprilysin by endothelial cells (2014), Biochem. Biophys. Res. Commun., 446, 423-427.
[Vahidi 2014] Vahidi, A.; Glenn, G.; Van Der Geer, P. Identification and mutagenesis of the TACE and gamma-secretase cleavage sites in the colony-stimulating factor 1 receptor (2014), Biochem. Biophys. Res. Commun., 450, 782-787.
[Wang 2013] Wang, Y.; Wu, J.; Newton, R.; Bahaie, N.; Long, C.; Walcheck, B. ADAM17 cleaves CD16b (FcgammaRIIIb) in human neutrophils (2013), Biochim. Biophys. Acta, 1833, 680-685.
[Xiao 2012] Xiao, L.; Lin, P.; Lin, F.; Liu, X.; Qin, W.; Zou, H.; Guo, L.; Liu, W.; Wang, S.; Yu, X. ADAM17 targets MMP-2 and MMP-9 via EGFR-MEK-ERK pathway activation to promote prostate cancer cell invasion (2012), Int. J. Oncol., 40, 1714-1724.
[Minond 2012] Minond, D.; Cudic, M.; Bionda, N.; Giulianotti, M.; Maida, L.; Houghten, R.; Fields, G. Discovery of novel inhibitors of a disintegrin and metalloprotease 17 (ADAM17) using glycosylated and non-glycosylated substrates (2012), J. Biol. Chem., 287, 36473-36487.
[Patel 2014] Patel, V.B.; Clarke, N.; Wang, Z.; Fan, D.; Parajuli, N.; Basu, R.; Putko, B.; Kassiri, Z.; Turner, A.J.; Oudit, G.Y. Angiotensin II induced proteolytic cleavage of myocardial ACE2 is mediated by TACE/ADAM-17: a positive feedback mechanism in the RAS (2014), J. Mol. Cell. Cardiol., 66, 167-176.
[Lin 2012] Lin, P.; Sun, X.; Feng, T.; Zou, H.; Jiang, Y.; Liu, Z.; Zhao, D.; Yu, X. ADAM17 regulates prostate cancer cell proliferation through mediating cell cycle progression by EGFR/PI3K/AKT pathway (2012), Mol. Cell. Biochem., 359, 235-243.
[Rizza 2015] Rizza, S.; Copetti, M.; Cardellini, M.; Menghini, R.; Pecchioli, C.; Luzi, A.; Di Cola, G.; Porzio, O.; Ippoliti, A.; Romeo, F.; Pellegrini, F.; Federici, M. A score including ADAM17 substrates correlates to recurring cardiovascular event in subjects with atherosclerosis (2015), Atherosclerosis, 239, 459-464 .
[Duesterhoeft 2015] Duesterhoeft, S.; Michalek, M.; Kordowski, F.; Oldefest, M.; Sommer, A.; Roeseler, J.; Reiss, K.; Groetzinger, J.; Lorenzen, I. Extracellular juxtamembrane segment of ADAM17 interacts with membranes and is essential for its shedding activity (2015), Biochemistry, 54, 5791-5801 .
[Groth 2016] Groth, E.; Pruessmeyer, J.; Babendreyer, A.; Schumacher, J.; Pasqualon, T.; Dreymueller, D.; Higashiyama, S.; Lorenzen, I.; Groetzinger, J.; Cataldo, D.; Ludwig, A. Stimulated release and functional activity of surface expressed metalloproteinase ADAM17 in exosomes (2016), Biochim. Biophys. Acta, 1863, 2795-2808 .
[Qian 2016] Qian, M.; Shen, X.; Wang, H. The distinct role of ADAM17 in APP proteolysis and microglial activation related to Alzheimer's disease (2016), Cell. Mol. Neurobiol., 36, 471-482 .
[Shen 2018] Shen, M.; Hu, M.; Fedak, P.; Oudit, G.; Kassiri, Z. Cell-specific functions of ADAM17 regulate the progression of thoracic aortic aneurysm (2018), Circ. Res., 123, 372-388 .
[Arai 2018] Arai, J.; Goto, K.; Tanoue, Y.; Ito, S.; Muroyama, R.; Matsubara, Y.; Nakagawa, R.; Kaise, Y.; Lim, L.A.; Yoshida, H.; Kato, N. Enzymatic inhibition of MICA sheddase ADAM17 by lomofungin in hepatocellular carcinoma cells (2018), Int. J. Cancer, 143, 2575-2583 .
[Li 2019] Li, W.; Wang, D.; Sun, X.; Zhang, Y.; Wang, L.; Suo, J. ADAM17 promotes lymph node metastasis in gastric cancer via activation of the Notch and Wnt signaling pathways (2019), Int. J. Mol. Med., 43, 914-926 .
[Pavlenko 2019] Pavlenko, E.; Cabron, A.; Arnold, P.; Dobert, J.; Rose-John, S.; Zunke, F. Functional characterization of colon cancer-associated mutations in ADAM17 Modifications in the pro-domain interfere with trafficking and maturation (2019), Int. J. Mol. Sci., 20, E2198 .
[Yoneyama 2017] Yoneyama, T.; Gorry, M.; Miller, M.; Gaither-Davis, A.; Lin, Y.; Moss, M.; Griffith, L.; Lauffenburger, D.; Stabile, L.; Herman, J.; Vujanovic, N. Modification of proteolytic activity matrix analysis (PrAMA) to measure ADAM10 and ADAM17 sheddase activities in cell and tissue lysates (2017), J. Cancer, 8, 3916-3932 .
[Knapinska 2015] Knapinska, A.M.; Dreymuller, D.; Ludwig, A.; Smith, L.; Golubkov, V.; Sohail, A.; Fridman, R.; Giulianotti, M.; LaVoi, T.M.; Houghten, R.A.; Fields, G.B.; Minond, D. SAR studies of exosite-binding substrate-selective inhibitors of a disintegrin and metalloprotease 17 (ADAM17) and application as selective in vitro probes (2015), J. Med. Chem., 58, 5808-5824 .
[Udechukwu 2017] Udechukwu, M.; Tsopmo, A.; Mawhinney, H.; He, R.; Kienesberger, P.; Udenigwe, C. Inhibition of ADAM17/TACE activity by zinc-chelating rye secalin-derived tripeptides and analogues (2017), RSC Adv., 7, 26361-26369 .
[Lorenzen 2016] Lorenzen, I.; Lokau, J.; Korpys, Y.; Oldefest, M.; Flynn, C.M.; Kuenzel, U.; Garbers, C.; Freeman, M.; Groetzinger, J.; Duesterhoeft, S. Control of ADAM17 activity by regulation of its cellular localisation (2016), Sci. Rep., 6, 35067 .
[Folkesson 2015] Folkesson, M.; Li, C.; Frebelius, S.; Swedenborg, J.; Wagsaeter, D.; Williams, K.J.; Eriksson, P.; Roy, J.; Liu, M.L. Proteolytically active ADAM10 and ADAM17 carried on membrane microvesicles in human abdominal aortic aneurysms (2015), Thromb. Haemost., 114, 1165-1174 .